Increase, perilipin-2
Key event 2337, AOP-Wiki

Level of organisation: Molecular
Upstream events: Increase, Lipid droplet
Downstream events: Increase, Fat mass

Part of:
- Mineralocorticoid Receptor Activation Leading to Increased Body Mass Index (AOP 580, as key event)